The metabolic pathway of GABA
Preclinical tissue distribution and metabolic correlations of vigabatrin, an antiepileptic drug associated with potential use‐limiting visual field defects. Dana C. Walters, et al. Pharmacol Res Perspect. 2019 Feb;7(1):e00456. PMC6321982, F1

The metabolic pathway of GABA. GABA is converted to succinate in a two‐step sequence catalyzed by GABA‐transaminase (GABA‐T; generating succinic semialdehyde (SSA)) and succinic semialdehyde dehydrogenase (SSADH). The latter is the site of the defective enzyme in patients who manifest accumulation of γ‐hydroxybutyric acid (GHB) in body fluids (cross‐hatched box). Intermediates quantified in the current study included vigabatrin (VGB; irreversible inhibitor of GABA‐T), GABA, β‐ALA (β‐alanine), 4‐GBA (4‐guanidinobutyrate), and creatine. The latter is postulated to derive from interference of increased GABA in the AGAT (arginine amidinotransferase) reaction, which catalyzes the formation of guanidinoacetate (GAA) from ARG (arginine) and GLY (glycine). Additional abbreviations: AKR7a2, aldo‐keto reductase 7a2; MSA, malonic semialdehyde. Upward pointing arrows indicate predicted elevations in animal tissues with administration of VGB, and dashed lines indicate postulated reactions or predicted decreases, the latter in the case of creatine
